MNXR182246: RXN-4465.c.metaexp.CPD-13098_CPD-7838

Reaction: 22-hydroxydocosanoate + O2 = 22-oxodocosanoate + H2O2
Mass and charge balanced.
Compounds:
- 22-hydroxydocosanoate (MNXM6761; chebi:76304), C22H43O3, charge -1, SMILES O=C([O-])CCCCCCCCCCCCCCCCCCCCCO
- O2 (MNXM735438; chebi:15379), O2, charge 0, SMILES O=O
- 22-oxodocosanoate (MNXM6762; chebi:76298), C22H41O3, charge -1, SMILES O=CCCCCCCCCCCCCCCCCCCCCC(=O)[O-]
- H2O2 (MNXM732620; chebi:16240), H2O2, charge 0, SMILES [H]OO[H]

The same reaction in each source database:
- ModelSEED rxn37248 (RXN-4465.c.metaexp.CPD-13098_CPD-7838): O2 + 22-Hydroxydocosanoate = H2O2 + 22-Oxo-docosanoate
- ModelSEED rxn37251 (RXN-4465.v.metaexp.CPD-13098_CPD-7838): O2 + 22-Hydroxydocosanoate = H2O2 + 22-Oxo-docosanoate
- ModelSEED rxn37254 (RXN-4465.x.metaexp.CPD-13098_CPD-7838): O2 + 22-Hydroxydocosanoate = H2O2 + 22-Oxo-docosanoate
